Organism: Homo sapiens
Source: LOCATE, location

Members (673):
AADAT, AASS, ABAT, ABCB10, ABCB6, ABCB7, ABCB8, ABCE1, ABCF2, ABHD10, ABHD11, ABL1, ACAA2, ACACB, ACAD8, ACAD9, ACADM, ACADS, ACADSB, ACADVL, ACO2, ACOT2, ACOT7, ACOT9, ACSBG1, ACSL1, ACSL3, ACSL4, ACSL5, ACSL6, ACSM1, ACSM2B, ACSM3, ACSM5, ACSS1, AFG3L2, AGK, AGMAT, AGPAT5, AIFM1, AIFM2, AIFM3, AK2, AK3, AK4, AKAP1, AKAP10, AKR1A1, ALAS1, ALAS2
ALDH18A1, ALDH1B1, ALDH2, ALDH4A1, ALDH5A1, ALOX15B, AMACR, AMT, APEX1, APEX2, ARAF, ARG2, ARL2BP, ASAH2, ASRGL1, ATP1A1, ATP5F1A, ATP5F1B, ATP5F1C, ATP5F1D, ATP5IF1, ATP5MC1, ATP5MC2, ATP5MC3, ATP5ME, ATP5MF, ATP5MG, ATP5MJ, ATP5PB, ATP5PF, ATP5PO, ATP7B, ATPAF1, ATPAF2, AUH, AZU1, BAAT, BAD, BAX, BBC3, BCAT2, BCKDHA, BCKDHB, BCKDK, BCL2, BCL2A1, BCL2L1, BCL2L10, BCL2L11, BCL2L13
BCL2L14, BCL2L2, BCS1L, BID, BIN3, BLK, BMF, BNC1, BNIP3, BNIP3L, BOK, BRCA1, C1QBP, C1QTNF3, CA5A, CA5B, CABLES1, CAPRIN2, CASP2, CASP3, CASP4, CASP8, CASP9, CASQ1, CAT, CCAR2, CCDC39, CCDC90B, CDS1, CDS2, CEND1, CEP89, CFAP410, CFAP91, CIDEB, CKMT1A, CLN3, CLPP, CLPX, CMC4, COA6, COQ2, COQ4, COQ6, COQ7, COQ8A, COX10, COX11, COX15, COX16
COX18, COX4I1, COX4I2, COX5A, COX6A2, COX6C, COX7A2, COX7A2L, COX7B, COX7B2, COX7C, COX8C, CPT1B, CPT1C, CPT2, CRAT, CRY1, CS, CTSB, CTSH, CYB561, CYB5A, CYB5B, CYCS, CYP11A1, CYP11B1, CYP11B2, CYP24A1, CYP27A1, CYP27B1, DAP3, DBI, DBT, DCTN6, DDX28, DECR1, DEPP1, DGLUCY, DGUOK, DHODH, DIABLO, DISC1, DLD, DLST, DMAC2L, DMGDH, DNAJA3, DNM1, DUT, DYNC1H1
ECH1, ECHS1, ECI1, ECI2, ECSIT, ELN, ETFA, ETFB, ETHE1, ETNPPL, FAHD1, FARS2, FASTK, FDX1, FDXR, FECH, FH, FHL2, FHL3, FIBP, FIS1, FKBP8, FMC1, FOXRED1, FPGS, FUNDC2, FXN, GATD3, GATM, GCAT, GCDH, GCK, GFM2, GHITM, GIMAP5, GK, GK2, GLRX2, GLRX5, GLS2, GLUD2, GLYAT, GOT2, GPAM, GPD2, GPT, GPT2, GRB10, GRK4, GRPEL1
GRPEL2, GSN, GSR, GSTK1, GUK1, HADHA, HAGH, HAP1, HARS2, HAX1, HIBADH, HIGD1A, HK2, HLCS, HMGCL, HMGCS2, HMMR, HNRNPK, HRAS, HSCB, HSD17B2, HSD3B1, HSD3B2, HSPA9, HSPD1, HTRA2, IARS1, IARS2, IDH3A, IDH3B, IDH3G, IFI6, IMMT, INMT, INPP5B, IP6K2, IQCE, IQCN, IRAK1, ISCA1, ISCU, IVD, KCNJ11, KCNJ8, KGD4, KIF1B, KIF5A, KIF5B, KMO, KRAS
KYAT1, L2HGDH, LACTB, LAP3, LCLAT1, LDHD, LETM1, LIAS, LIG3, LIPT1, LONP1, MAL, MAOA, MAOB, MCAT, MCCC2, MCL1, MDH2, ME2, ME3, MECR, METAP1D, MFN1, MGST1, MIEF1, MIPEP, MMADHC, MPC2, MRPL1, MRPL10, MRPL11, MRPL12, MRPL13, MRPL14, MRPL15, MRPL16, MRPL17, MRPL18, MRPL2, MRPL21, MRPL22, MRPL24, MRPL27, MRPL28, MRPL3, MRPL30, MRPL32, MRPL34, MRPL35, MRPL36
MRPL37, MRPL38, MRPL39, MRPL4, MRPL40, MRPL41, MRPL42, MRPL43, MRPL44, MRPL45, MRPL46, MRPL47, MRPL48, MRPL49, MRPL50, MRPL51, MRPL52, MRPL53, MRPL54, MRPL55, MRPL57, MRPL9, MRPS11, MRPS14, MRPS15, MRPS16, MRPS17, MRPS18C, MRPS2, MRPS21, MRPS23, MRPS24, MRPS25, MRPS26, MRPS27, MRPS31, MRPS33, MRPS34, MRPS35, MRPS5, MRPS6, MRPS9, MRRF, MRS2, MSRA, MSRB3, MT1A, MT3, MTARC2, MTCH1
MTCP1, MTERF1, MTFMT, MTFP1, MTFR1, MTG2, MTHFD1L, MTHFD2, MTHFS, MTIF2, MTIF3, MTO1, MTOR, MTPAP, MTRF1, MTRF1L, MTX1, MTX2, MUC1, MUL1, MUTYH, MYCBP, MYL10, NAGS, NAPG, NDUFA1, NDUFA10, NDUFA11, NDUFA4, NDUFA5, NDUFA6, NDUFA7, NDUFA8, NDUFA9, NDUFAB1, NDUFAF1, NDUFAF3, NDUFB1, NDUFB5, NDUFB7, NDUFS4, NDUFS5, NDUFS7, NDUFS8, NDUFV2, NDUFV3, NEIL2, NFKB1, NFKBIA, NFS1
NFU1, NIPSNAP2, NLN, NME3, NME4, NME8, NMNAT3, NNT, NPEPPSL1, NQO1, NR3C1, NR4A1, NT5C3A, NT5M, NTHL1, NUDT6, NUDT9, OAS1, OAS2, OAT, ODAD2, OGDH, OGG1, OGT, OPA1, OPA3, OTC, OXA1L, OXCT1, OXCT2, OXR1, OXSM, PACS2, PAK5, PAM16, PARK7, PARL, PC, PCCA, PCK2, PCLAF, PDHA2, PDHX, PDK1, PDK3, PDK4, PDP1, PDP2, PDPR, PDSS1
PDSS2, PEMT, PFKFB2, PHB1, PHLPP1, PHYHIPL, PHYKPL, PI4KB, PIN4, PISD, PLA2G15, PLSCR3, PMAIP1, PMPCA, PNPLA6, POLDIP2, POLG, POLG2, POLRMT, PPA1, PPA2, PPIF, PPL, PPM1K, PRDX3, PRDX5, PREP, PRKCD, PRKD1, PTDSS2, PTGES2, PTPN21, PTRH2, PTS, PUS1, PYCR1, RAB11FIP5, RAB31, RAB3GAP2, RAN, RAPGEF3, RBM12, RBP2, RCC1L, RD3, RGL4, RHOT1, RHOT2, RIPK3, RNASEH1
RNF130, RTN4IP1, SARS1, SCD, SCO2, SCP2, SDHA, SDHB, SDHC, SECISBP2, SEPTIN4, SFXN3, SH3BP5, SIRT3, SIRT5, SIVA1, SLC16A1, SLC25A1, SLC25A13, SLC25A14, SLC25A15, SLC25A16, SLC25A18, SLC25A2, SLC25A20, SLC25A21, SLC25A22, SLC25A23, SLC25A25, SLC25A29, SLC25A3, SLC25A30, SLC25A31, SLC25A35, SLC25A37, SLC25A38, SLC25A4, SLC25A40, SLC25A46, SLC25A47, SLC25A5, SLC25A52, SLC25A53, SLC9A6, SMAD5, SNN, SOD2, SPG7, SPNS1, SQOR
STAM, STAR, STAT3, STK11, SUOX, SURF1, SYNJ2, SYNJ2BP, TAFAZZIN, TBRG4, TCAIM, TDRD7, TERT, TFAM, TFB1M, TFB2M, THG1L, TIMM10B, TIMM13, TIMM17A, TIMM21, TIMM22, TIMM23, TIMM44, TIMM50, TIMM8A, TIMM9, TIMMDC1, TK2, TMEM126A, TMEM143, TMEM186, TMEM243, TMLHE, TOMM20, TOMM22, TOMM34, TOMM7, TOMM70, TOP1MT, TOP3A, TP53, TRAP1, TRMT1, TRMU, TRNT1, TSFM, TSHZ3, TSPO, TST
TUBA1B, TUFM, TWNK, TXN2, TYMS, UCP1, UCP2, UCP3, UNG, UQCC1, UQCR11, UQCRC2, UQCRFS1, VAMP1, VDAC1, VDAC2, VDAC3, VHL, WARS2, WWOX, XPNPEP3, YARS2, YME1L1

Category: mitochondrion